Regulated entity: BCL2L11
Type: protein
Organism: Homo sapiens
Identifier: O43521
Protein name: Bcl-2-like protein 11

Curated causal relations that act on it:
1. ER stress (stimulus) up-regulates BCL2L11 (indirect).
  Evidence (PMID 22492984; Homo sapiens): Exposure to stress results in the induction of bh3-only proteins, which neutralise the pro-survival proteins
2. PTPN2 (Tyrosine-protein phosphatase non-receptor type 2) up-regulates the activity of BCL2L11 by dephosphorylation (indirect).
  Evidence (PMID 21984578; Homo sapiens): Moreover, it indicates that PTPN2 modulates the apoptotic activity of Bim via regulation of the protein kinase JNK1. PTPN2 inhibition increased Bim phosphorylation at residue 65 in untreated INS-1E cells, and this effect was prolonged until 4 h of treatment with IFNalpha or 8 h after treatment with IFNgamma (XREF_FIG).
3. CDK1 (Cyclin-dependent kinase 1) up-regulates the activity of BCL2L11 by phosphorylation at Ser104 (FSFDTDRsPAPMSCD).
  Evidence (PMID 22071694; Homo sapiens): Furthermore, active recombinant Cdk1/cyclin B1 phosphorylates BimEL and BimL in vitro and Serine 44 on BimL has been identified as a Cdk1 phosphorylation site. Collectively, these results suggest that Cdk1/cyclin B1-dependent hyper-phosphorylation of Bim during prolonged mitotic arrest is an important cell death signal.
4. JNK (protein family: MAPK8, MAPK9, MAPK10) up-regulates BCL2L11 by phosphorylation at Ser104 (FSFDTDRsPAPMSCD), Thr116 (SCDKSTQtPSPPCQA), Ser118 (DKSTQTPsPPCQAFN).
  Evidence (PMID 12591950; Homo sapiens): Biml (bim long) was induced and phosphorylated parallel to jnk activitythese data demonstrate that biml is phosphorylated in vivo on thr-56 and that jnk also phosphorylates biml on at least one serine residue (ser-44 and/or ser-58)
5. MAPK10 (Mitogen-activated protein kinase 10) up-regulates the activity of BCL2L11 by phosphorylation at Ser59 (GDSCPHGsPQGPLAP), Ser77 (PGPFATRsPLFIFMR).
  Evidence (PMID 12818176; Mus musculus): JNKs specifically phosphorylate BIMEL at Ser55, 65, and/or 73. several observations demonstrate that the phosphorylation of BIMEL is a physiologically important mechanism for enhancing its proapoptotic activity.
6. MAPK10 (Mitogen-activated protein kinase 10) up-regulates BCL2L11 by phosphorylation at Thr116 (SCDKSTQtPSPPCQA).
  Evidence (PMID 18498746; Homo sapiens): Jnk is the physiogically relevant uv-stimulated kinase that phosphorylates bimel on thr-112/jnk-induced bim apoptotic activity
7. MAPK8 (Mitogen-activated protein kinase 8) up-regulates BCL2L11 by phosphorylation at Thr116 (SCDKSTQtPSPPCQA).
  Evidence (PMID 12591950; Homo sapiens; The effect has been demonstrated using O43521-2): Here, we demonstrate that jnk phosphorylates two members of the bh3-only subgroup of bcl2-related proteins (bim and bmf) that are normally sequestered by binding to dynein and myosin v motor complexes. Phosphorylation by jnk causes release from the motor complexes
  Evidence (PMID 18498746; Homo sapiens): Jnk phosphorylates two members of the bh3-only sub of bcl2-related proteins (bim and bmf).
  Evidence (PMID 12591950; Homo sapiens): Jnk phosphorylates two members of the bh3-only sub of bcl2-related proteins (bim and bmf).
8. MAPK8 (Mitogen-activated protein kinase 8) up-regulates the activity of BCL2L11 by phosphorylation at Ser77 (PGPFATRsPLFIFMR).
  Evidence (PMID 12818176; Mus musculus): Mitochondrially localized JNKs but not their upstream activators MLKs or MKKs phosphorylated BIMEL at Ser65, potentiating its cytotoxicity without altering its subcellular distribution or integration into mitochondrial membranes. JNKs specifically phosphorylate BIMEL at Ser55, 65, and/or 73
9. MAPK9 (Mitogen-activated protein kinase 9) up-regulates the activity of BCL2L11 by phosphorylation at Ser59 (GDSCPHGsPQGPLAP), Ser77 (PGPFATRsPLFIFMR).
  Evidence (PMID 12818176): JNKs specifically phosphorylate BIMEL at Ser55, 65, and/or 73. several observations demonstrate that the phosphorylation of BIMEL is a physiologically important mechanism for enhancing its proapoptotic activity.
10. FOXO (protein family: FOXO6, FOXO3, FOXO4, FOXO1) increases the expression of BCL2L11 by transcriptional regulation (indirect).
  Evidence (PMID 12913110; Homo sapiens): FOXO transcription factors directly activate bim gene expression and promote apoptosis in sympathetic neurons.
11. FOXO1 (Forkhead box protein O1) increases the expression of BCL2L11 by transcriptional regulation (indirect).
  Evidence (PMID 12913110; Homo sapiens): FOXO transcription factors directly activate bim gene expression and promote apoptosis in sympathetic neurons.
12. FOXO3 (Forkhead box protein O3) increases the expression of BCL2L11 by transcriptional regulation (indirect).
  Evidence (PMID 12913110; Homo sapiens): In addition, we find that FKHRL1 (FOXO3a) directly activates the bim promoter via two conserved FOXO binding sites and that mutation of these sites abolishes bim promoter activation after NGF withdrawal.
13. SMAD3/SMAD4 (complex: SMAD3, SMAD4) increases the expression of BCL2L11 by transcriptional regulation (indirect).
  Evidence (PMID 17960585; Homo sapiens): Transforming growth factor-beta (TGF-beta) signaling is known to depend on the formation of Smad2/3-Smad4 transcription regulatory complexes. Functional analysis revealed that Smad3 and Smad4 were the predominant mediators of TGF-beta-induced apoptosis in Hep3B cells. We provide evidence that up-regulation of Bcl-2-interacting mediator of cell death (Bim), under the transcriptional control of Smad3-Smad4 signaling, is crucial to TGF-beta-induced apoptosis in Hep3B cells.
14. 14-3-3 (protein family: YWHAQ, YWHAB, SFN, YWHAG, YWHAE, YWHAZ, YWHAH) down-regulates BCL2L11 by binding.
  Evidence (PMID 16282323; Homo sapiens): Cytokine stimulation promotes bim(el) binding to 14-3-3 proteins. Akt could directly phosphorylate a gst-bim(el) fusion protein and identified the akt phosphorylation site in the bim(el) domain as ser(87). we propose that ser87 of bimel is an important regulatory site that is targeted byakt to attenuate thepro-apoptotic function of bim el, thereby promoting cell survival.
15. AKT (protein family: AKT1, AKT2, AKT3) down-regulates the activity of BCL2L11 by phosphorylation at Ser87 (FIFMRRSsLLSRSSS).
  Evidence (PMID 16282323; Homo sapiens): Recombinant Akt could directly phosphorylate a GST-Bim(EL) fusion protein and identified the Akt phosphorylation site in the Bim(EL) domain as Ser(87). Further, we demonstrated that cytokine stimulation promotes Bim(EL) binding to 14-3-3 proteins. Finally, we show that mutation of Ser(87) dramatically increases the apoptotic potency of Bim(EL).
16. AKT1 (RAC-alpha serine/threonine-protein kinase) down-regulates the activity of BCL2L11 by phosphorylation at Ser87 (FIFMRRSsLLSRSSS).
  Evidence (PMID 16282323; Homo sapiens): Recombinant Akt could directly phosphorylate a GST-Bim(EL) fusion protein and identified the Akt phosphorylation site in the Bim(EL) domain as Ser(87). Further, we demonstrated that cytokine stimulation promotes Bim(EL) binding to 14-3-3 proteins. Finally, we show that mutation of Ser(87) dramatically increases the apoptotic potency of Bim(EL).
17. AURKA (Aurora kinase A) destabilizes BCL2L11 by phosphorylation at Ser93 (SSLLSRSsSGYFSFD), Ser94 (SLLSRSSsGYFSFDT), Ser98 (RSSSGYFsFDTDRSP).
  Evidence (PMID 23912711; Homo sapiens, HEK-293T cell): We observed that BimEL is phosphorylated by Aurora A early in mitosis and reversed by PP2A after mitotic exit. Aurora A phosphorylation stimulated binding of BimEL to the F-box protein beta-transducin repeat containing E3 ubiquitin protein ligase and promoted ubiquitination and degradation of BimEL.
18. AURKA (Aurora kinase A) down-regulates the quantity of BCL2L11 by phosphorylation.
  Evidence (PMID 23912711; Homo sapiens): Aurora A phosphorylation stimulated binding of BimEL to the F-box protein beta-transducin repeat containing E3 ubiquitin protein ligase and promoted ubiquitination and degradation of BimEL. BimEL is phosphorylated at mitosis by Aurora A and targeted for degradation by βTrCP1.
19. ERK1/2 (protein family: MAPK3, MAPK1) destabilizes BCL2L11 by phosphorylation.
  Evidence (PMID 15486195; Homo sapiens; inferred from 70% family members): In vitro, bimel was phosphorylated by extracellular signal-regulated kinase on ser(69), which resides in the bimel-specific insert region. Using phosphospecific antibody against this site, we show that this residue is actually phosphorylated in cells. We also show that phosphorylation of ser(69) promotes ubiquitination of bimel. We conclude that mek inhibitors sensitize mda-mb231 and hbc4 cells to anoikis by blocking phosphorylation and hence degradation of bimel
20. Gbeta (protein family: GNB5, GNB3, GNB1, GNB2, GNB4) destabilizes BCL2L11 by phosphorylation.
  Evidence (PMID 15486195; Homo sapiens; inferred from 70% family members): In vitro, bimel was phosphorylated by extracellular signal-regulated kinase on ser(69), which resides in the bimel-specific insert region. Using phosphospecific antibody against this site, we show that this residue is actually phosphorylated in cells. We also show that phosphorylation of ser(69) promotes ubiquitination of bimel. We conclude that mek inhibitors sensitize mda-mb231 and hbc4 cells to anoikis by blocking phosphorylation and hence degradation of bimel
21. MAPK1 (Mitogen-activated protein kinase 1) destabilizes BCL2L11 by phosphorylation at Ser69 (GPLAPPAsPGPFATR).
  Evidence (PMID 16282323; Homo sapiens): Erk phosphorylation serves as a signal for bim ubiquitination and proteasomal degradation
  Evidence (PMID 15486195; Homo sapiens): In vitro, bimel was phosphorylated by extracellular signal-regulated kinase on ser(69), which resides in the bimel-specific insert region. Using phosphospecific antibody against this site, we show that this residue is actually phosphorylated in cells. We also show that phosphorylation of ser(69) promotes ubiquitination of bimel. We conclude that mek inhibitors sensitize mda-mb231 and hbc4 cells to anoikis by blocking phosphorylation and hence degradation of bimel
22. MAPK10 (Mitogen-activated protein kinase 10) destabilizes BCL2L11 by phosphorylation at Ser69 (GPLAPPAsPGPFATR).
  Evidence (PMID 15486195; in vitro): Ser69 can also be phosphorylated by JNK and p38MAPK at least in vitro. Phosphorylation of BimEL on Ser69 promotes its ubiquitination.
23. MAPK14 (Mitogen-activated protein kinase 14) destabilizes BCL2L11 by phosphorylation at Ser69 (GPLAPPAsPGPFATR).
  Evidence (PMID 15486195; Rattus norvegicus): Ser69 can also be phosphorylated by JNK and p38MAPK at least in vitro. Phosphorylation of BimEL on Ser69 promotes its ubiquitination.
24. MAPK3 (Mitogen-activated protein kinase 3) destabilizes BCL2L11 by phosphorylation at Ser69 (GPLAPPAsPGPFATR).
  Evidence (PMID 15486195; Homo sapiens): In vitro, bimel was phosphorylated by extracellular signal-regulated kinase on ser(69), which resides in the bimel-specific insert region. Using phosphospecific antibody against this site, we show that this residue is actually phosphorylated in cells. We also show that phosphorylation of ser(69) promotes ubiquitination of bimel. We conclude that mek inhibitors sensitize mda-mb231 and hbc4 cells to anoikis by blocking phosphorylation and hence degradation of bimel
25. MAPK8 (Mitogen-activated protein kinase 8) destabilizes BCL2L11 by phosphorylation at Ser69 (GPLAPPAsPGPFATR).
  Evidence (PMID 15486195; Mus musculus): Ser69 can also be phosphorylated by JNK and p38MAPK at least in vitro. Phosphorylation of BimEL on Ser69 promotes its ubiquitination.
  Evidence (PMID 18174237; Homo sapiens): Constitutive activation of the c-jun n-terminal kinase (jnk) pathway in sup-t1 cells promoted phosphorylation and degradation of bimel via the proteosome.
26. MAPK8 (Mitogen-activated protein kinase 8) down-regulates BCL2L11 by phosphorylation.
  Evidence (PMID 18174237; Homo sapiens, T-lymphocyte, leukemia cell): Constitutive activation of the c-jun n-terminal kinase (jnk) pathway in sup-t1 cells promoted phosphorylation and degradation of bimel via the proteosome.
27. MAPK9 (Mitogen-activated protein kinase 9) destabilizes BCL2L11 by phosphorylation at Ser69 (GPLAPPAsPGPFATR).
  Evidence (PMID 18174237): Constitutive activation of the c-jun n-terminal kinase (jnk) pathway in sup-t1 cells promoted phosphorylation and degradation of bimel via the proteosome.
28. p38 (protein family: MAPK13, MAPK12, MAPK11, MAPK14) destabilizes BCL2L11 by phosphorylation at Ser69 (GPLAPPAsPGPFATR).
  Evidence (PMID 15486195; Rattus norvegicus): Ser69 can also be phosphorylated by JNK and p38MAPK at least in vitro. Phosphorylation of BimEL on Ser69 promotes its ubiquitination.
29. FLT3 (Receptor-type tyrosine-protein kinase FLT3) represses the expression of BCL2L11 by transcriptional regulation (indirect).
  Evidence (PMID 14981546; Mus musculus): FLT3-ITD signaling contributes to transcriptional inhibition of p27Kip1 and Bim gene expression
30. FOXO3 (Forkhead box protein O3) represses the expression of BCL2L11 by transcriptional regulation (indirect).
  Evidence (PMID 14981546; Mus musculus): Induction of Foxo3a phosphorylation by FLT3-ITD receptors in Ba/F3 cells correlates with the suppression of Foxo-target genes p27Kip1 and the proapoptotic Bcl-2 family member Bim